A drug group

Class:
- Cardiovascular agent
- DG01653  Antiarrhythmics

Name of this drug group: Class II antiarrhythmic agent
KEGG drug group DG01806
Also called: Propranolol type antiarrhythmic

Members:
- Alprenolol
- D07156  Alprenolol (INN)
- D01182  Alprenolol hydrochloride (JP19/USAN)
- Oxprenolol
- D08318  Oxprenolol (INN)
- D01806  Oxprenolol hydrochloride (JP19/USP)
- D00513  Pindolol (JP19/USP/INN)  <US>
- Propranolol
- D08443  Propranolol (INN)
- D00483  Propranolol hydrochloride (JP19/USP)  <JP/US>
- D00432  Nadolol (JP19/USP/INN)  <JP/US>
- Carteolol
- D07624  Carteolol (INN)
- D00599  Carteolol hydrochloride (JP19/USP)  <JP/US>
- Tertatolol
- D07182  Tertatolol (INN)
- D08572  Tertatolol hydrochloride
- Penbutolol
- D08074  Penbutolol (INN)
- D00602  Penbutolol sulfate (JP19/USP)
- D07183  Cloranolol (INN)
- D05587  Practolol (USAN)
- Metoprolol
- D02358  Metoprolol (USAN/INN)
- D00601  Metoprolol tartrate (JP19/USP)  <JP/US>
- D00635  Metoprolol succinate (USP)  <US>
- D05011  Metoprolol fumarate (USP)
- D00235  Atenolol (JP19/USP/INN)  <JP/US>
- Acebutolol
- D02338  Acebutolol (USAN/INN)
- D00597  Acebutolol hydrochloride (JP19/USP)  <US>
- Bisoprolol
- D02342  Bisoprolol (JAN/USAN/INN)  <JP>
- D00634  Bisoprolol fumarate (JP19/USP)  <JP/US>
- Esmolol
- D07916  Esmolol (INN)
- D00644  Esmolol hydrochloride (JAN/USP)  <JP/US>
- D06646  Epanolol (USAN/INN)
- D07184  Talinolol (INN)
- Landiolol
- D12410  Landiolol (USAN/INN)
- D01847  Landiolol hydrochloride (JAN/USAN)  <JP/US>
- D01504  Bufetolol hydrochloride (JP19)
- Arotinolol
- D07465  Arotinolol (INN)
- D01830  Arotinolol hydrochloride (JP19)  <JP>
- Indenolol
- D08078  Indenolol (INN)
- D01958  Indenolol hydrochloride (JP19)
- D01492  Bucumolol hydrochloride (JP19)
- D02389  Primidolol (USAN/INN)
- D03729  Dexpropranolol hydrochloride (USAN)
- D03759  Diacetolol hydrochloride (USAN)
- D04190  Flestolol sulfate (USAN)
- D06162  Tiprenolol hydrochloride (USAN)
- D06176  Tolamolol (USAN/INN)
